A drug

Properties
* Formula: C18H33ClN2O5S
* Exact mass: 424.1799
* Mol weight: 424.98

Efficacy
* Antibacterial, Protein biosynthesis inhibitor

Targets
* 50S ribosomal subunit

Pathways of the targets
* Ribosome (ko03010)

Class
* Antibacterial
* DG01578  Lincosamide antibiotic

The drug described above: Clindamycin (USAN/INN)
KEGG drug D00277
Also called: Cleocin (TN)

Classification
* Anatomical Therapeutic Chemical (ATC) classification > D DERMATOLOGICALS > D10 ANTI-ACNE PREPARATIONS > D10A ANTI-ACNE PREPARATIONS FOR TOPICAL USE > D10AF Antiinfectives for treatment of acne > D10AF01 Clindamycin
* Anatomical Therapeutic Chemical (ATC) classification > G GENITO URINARY SYSTEM AND SEX HORMONES > G01 GYNECOLOGICAL ANTIINFECTIVES AND ANTISEPTICS > G01A ANTIINFECTIVES AND ANTISEPTICS, EXCL. COMBINATIONS WITH CORTICOSTEROIDS > G01AA Antibiotics > G01AA10 Clindamycin
* Anatomical Therapeutic Chemical (ATC) classification > J ANTIINFECTIVES FOR SYSTEMIC USE > J01 ANTIBACTERIALS FOR SYSTEMIC USE > J01F MACROLIDES, LINCOSAMIDES AND STREPTOGRAMINS > J01FF Lincosamides > J01FF01 Clindamycin
* USP drug classification > Dermatological Agents > Topical Anti-infectives > Antibacterials, Dermatological > Clindamycin
* Drug groups > Antibacterial > DG01578  Lincosamide antibiotic > DG00435  Clindamycin
* Drug classes > Antibacterial > DG01578  Lincosamide antibiotic
* Antimicrobials > Antibacterials > Protein biosynthesis inhibitor > Lincosamide
* Prodrugs [br08324.html]

Comment
* Semisynthetic lincosamide
* Same as: C06914
* ATC code: D10AF01 G01AA10 J01FF01
* Chemical structure group: DG00435
* Product (DG00435): D00277<US> D01073<JP/US> D01990<US> D02132<JP/US>

Cross-references
* CAS: 18323-44-9
* PubChem: 7847343
* ChEBI: 3745
* PDB-CCD: CLY[PDBj]
* LigandBox: D00277
* NIKKAJI: J9.300I
